Biosynthesis and Mechanism of Action of the Cell Wall Targeting Antibiotic Hypeptin
Biosynthesis and Mechanism of Action of the Cell Wall Targeting Antibiotic Hypeptin. Daniel A. Wirtz, et al. Angew Chem Int Ed Engl. 2021 Jun 7;60(24):13579-13586. PMC8252469, F1

Gene organization of the hyn BGC and biosynthetic pathway of hypeptin (1). The NRPS HynAB assemble a linear octapeptide which is finally released and cyclized by HynBTE. The tailoring hydroxylases HynC and HynE (green) modify the building blocks during assembly. Has: 3‐Hydroxyasparagine Hty: 3‐Hydroxytyrosine Hle: 3‐Hydroxyleucine.
